Organism: Yersinia enterocolitica serotype O:8 / biotype 1B (strain NCTC 13174 / 8081)

Sub-pathway: (S)-dihydroorotate from bicarbonate
Step 2 of 3: Aspartate carbamoyltransferase catalytic subunit, gene pyrB (YE3766), UniProt A1JRD5, EC 2.1.3.2
  carbamoyl phosphate + L-aspartate = N-carbamoyl-L-aspartate + phosphate + H(+) [RHEA:20013]
  Function: Catalyzes the condensation of carbamoyl phosphate and aspartate to form carbamoyl aspartate and inorganic phosphate, the committed step in the de novo pyrimidine nucleotide biosynthesis pathway.
  Evidence for the pathway: by sequence model
Step 3 of 3: Dihydroorotase, gene pyrC (YE1625), UniProt A1JN45, EC 3.5.2.3
  (S)-dihydroorotate + H2O = N-carbamoyl-L-aspartate + H(+) [RHEA:24296]
  Cofactors: Zn(2+)
  Evidence for the pathway: by sequence model

Sub-pathway: orotate from (S)-dihydroorotate (quinone route)
Step 1 of 1: Dihydroorotate dehydrogenase (quinone), gene pyrD (YE1568), UniProt A1JMP8, EC 1.3.5.2
  (S)-dihydroorotate + a quinone = orotate + a quinol [RHEA:30187]
  Cofactors: FMN
  Location: Cell membrane; Peripheral membrane protein
  Function: Catalyzes the conversion of dihydroorotate to orotate with quinone as electron acceptor.
  Evidence for the pathway: by sequence model

Sub-pathway: UMP from orotate
Step 1 of 2: Orotate phosphoribosyltransferase, gene pyrE (YE0059), UniProt A1JHW8, EC 2.4.2.10
  orotidine 5'-phosphate + diphosphate = orotate + 5-phospho-alpha-D-ribose 1-diphosphate [RHEA:10380]
  Cofactors: Mg(2+)
  Function: Catalyzes the transfer of a ribosyl phosphate group from 5-phosphoribose 1-diphosphate to orotate, leading to the formation of orotidine monophosphate (OMP).
  Evidence for the pathway: by sequence model
Step 2 of 2: Orotidine 5'-phosphate decarboxylase, gene pyrF (YE1973), UniProt A1JM26, EC 4.1.1.23
  orotidine 5'-phosphate + H(+) = UMP + CO2 [RHEA:11596]
  Evidence for the pathway: by sequence model

Pathway: UMP biosynthesis via de novo pathway (pyrimidine metabolism) in Yersinia enterocolitica serotype O:8 / biotype 1B (strain NCTC 13174 / 8081).
